Complex: U12 small nuclear ribonucleoprotein complex
Organism: Homo sapiens
Complex Portal accession: CPX-26487
Also called: U12 snRNP core complex; Minor Pre-spliceosome complex
Assembly: Heteroheptadecamer

Minor spliceosome building block. The minor spliceosome catalyses the removal of an atypical (U12) class of eukaryotic precursor-mRNA (pre-mRNA) introns and is thought to excise approximately 1 in 300 introns in human pre-mRNA. U12 introns constitute roughly 0.5% of all introns, and are recognizable by their non-consensus AT-AC termini as well as a high degree of conservation at the 5' splice site. The minor spliceosome contains several specific low-abundance snRNPs, including U11, U12 (this complex), U4atac, U6atac and the common U5 snRNP also present in the major spliceosome. U12-type intron containing genes are mainly related to information processing functions, including DNA replication and repair, transcription, RNA processing, and translation, but can also be found in genes related to cytoskeletal organization, vesicular transport, and voltage-gated ion channel activity. U12-dependent introns are thought to be evolutionarily ancient but absent in many species including model organisms such as Caenorhabditis elegans and Saccharomyces cerevisiae. Mutations in SF3B4 is associated with recessive skeletal dysplasia and eye disorders.

Properties: This complex pre-assembles with the U11 snRNP (CPX-26485), forming U11-U12 di-snRNP (CPX-26489) to recognize U12-dependent introns. U11-U12 recognition of the intronic splice sites is followed by it's association with the tripartate U4atac/6atac.U5 to form the minor B complex. The SF3B sub-complex (CPX-2227) is key to the excision of introns from pre-mRNA, and through the recognition of branch sites on pre-mRNA.

Gene Ontology: U12-type spliceosomal complex (GO:0005689); mRNA splicing, via spliceosome (GO:0000398); spliceosomal complex (GO:0005681)

Components:
- precursor messenger RNA (CHEBI:139356), 1 copy
- the complex SF3B complex (CPX-2227), 1 copy
- SNRPB (Small nuclear ribonucleoprotein-associated proteins B and B', UniProt P14678), 1 copy
- SNRPE (Small nuclear ribonucleoprotein E, UniProt P62304), 1 copy
- SNRPF (Small nuclear ribonucleoprotein F, UniProt P62306), 1 copy
- SNRPG (Small nuclear ribonucleoprotein G, UniProt P62308), 1 copy
- SNRPD1 (Small nuclear ribonucleoprotein Sm D1, UniProt P62314), 1 copy
- SNRPD2 (Small nuclear ribonucleoprotein Sm D2, UniProt P62316), 1 copy
- SNRPD3 (Small nuclear ribonucleoprotein Sm D3, UniProt P62318), 1 copy
- SCNM1 (Sodium channel modifier 1, UniProt Q9BWG6), 1 copy
- RNA URS00006ECA78_9606, 1 copy

All protein subunits: PHF5A, SCNM1, SF3B1, SF3B2, SF3B3, SF3B4, SF3B5, SF3B6, SNRPB, SNRPD1, SNRPD2, SNRPD3, SNRPE, SNRPF, SNRPG
Disease: Nager syndrome [Orphanet:245]: Mutations in the SF3B4 splicing factor is associated with Nager syndrome, also called Nager acrofacial dysostosis (NAFD) is a congenital malformation syndrome characterized by mandibulofacial dystosis (malar hypoplasia, micrognathia, external ear malformations) and variable preaxial limb defects.
PDB structures: 8Y7E
Evidence: physical interaction evidence used in manual assertion (ECO:0000353); emdb:EMD-39013
References: PMID 39809272, PMID 32315467, PMID 38484052, PMID 23074130, PMID 33509932, PMID 22541558